Type: complex
Organism: Homo sapiens

Curated causal relations that act on it:
RAB32 (Ras-related protein Rab-32) up-regulates the activity of [this complex] by relocalization.
  Evidence (PMID 23247405; Homo sapiens): Rab32 and Rab38 interact physically and colocalize with BLOC-2, AP-1 and AP-3 These results indicate that Rab32 and Rab38 operate in the same pathways previously defined for AP-1, AP-3 and BLOC-2 and suggest they are the specific proteins that divert AP-1, AP-3 and BLOC-2-dependent cargoes to maturing melanosomes and away from lysosomes.

RAB38 (Ras-related protein Rab-38) up-regulates the activity of [this complex] by relocalization.
  Evidence (PMID 23247405; Homo sapiens): Rab32 and Rab38 interact physically and colocalize with BLOC-2, AP-1 and AP-3 These results indicate that Rab32 and Rab38 operate in the same pathways previously defined for AP-1, AP-3 and BLOC-2 and suggest they are the specific proteins that divert AP-1, AP-3 and BLOC-2-dependent cargoes to maturing melanosomes and away from lysosomes.

AP3B2 (AP-3 complex subunit beta-2) is a component of [this complex].
  Evidence (PMID 19497727; Homo sapiens, neuron): Mammals contain more than one AP-3 complex owing to the existence of pairs of genes encoding β3, μ3, and σ3 subunits (A and B isoforms). While both σ3A and σ3B are expressed ubiquitously and seem to be functionally equivalent, the B isoforms of β3 and μ3 display rather restricted expression patterns, mostly in cells of neuronal origin. This has led to the notion of the existence of two types of mammalian AP-3 complexes: a ubiquitous AP-3 comprising δ, β3A, μ3A, and σ3(A or B) subunits, and a brain-specific AP-3 complex containing δ, β3B, μ3B, and σ3(A or B)

AP3D1 (AP-3 complex subunit delta-1) is a component of [this complex].
  Evidence (PMID 19497727; Homo sapiens, neuron): Mammals contain more than one AP-3 complex owing to the existence of pairs of genes encoding β3, μ3, and σ3 subunits (A and B isoforms). While both σ3A and σ3B are expressed ubiquitously and seem to be functionally equivalent, the B isoforms of β3 and μ3 display rather restricted expression patterns, mostly in cells of neuronal origin. This has led to the notion of the existence of two types of mammalian AP-3 complexes: a ubiquitous AP-3 comprising δ, β3A, μ3A, and σ3(A or B) subunits, and a brain-specific AP-3 complex containing δ, β3B, μ3B, and σ3(A or B)

AP3M2 (AP-3 complex subunit mu-2) is a component of [this complex].
  Evidence (PMID 19497727; Homo sapiens, neuron): Mammals contain more than one AP-3 complex owing to the existence of pairs of genes encoding β3, μ3, and σ3 subunits (A and B isoforms). While both σ3A and σ3B are expressed ubiquitously and seem to be functionally equivalent, the B isoforms of β3 and μ3 display rather restricted expression patterns, mostly in cells of neuronal origin. This has led to the notion of the existence of two types of mammalian AP-3 complexes: a ubiquitous AP-3 comprising δ, β3A, μ3A, and σ3(A or B) subunits, and a brain-specific AP-3 complex containing δ, β3B, μ3B, and σ3(A or B)

AP3S2 (AP-3 complex subunit sigma-2) is a component of [this complex].
  Evidence (PMID 19497727; Homo sapiens, neuron): Mammals contain more than one AP-3 complex owing to the existence of pairs of genes encoding β3, μ3, and σ3 subunits (A and B isoforms). While both σ3A and σ3B are expressed ubiquitously and seem to be functionally equivalent, the B isoforms of β3 and μ3 display rather restricted expression patterns, mostly in cells of neuronal origin. This has led to the notion of the existence of two types of mammalian AP-3 complexes: a ubiquitous AP-3 comprising δ, β3A, μ3A, and σ3(A or B) subunits, and a brain-specific AP-3 complex containing δ, β3B, μ3B, and σ3(A or B)

Regulated entity: Neuronal AP-3
Identifier: SIGNOR-C445
Members: AP3D1, AP3M2, AP3S2, AP3B2